Automatic matches of the figure's words to Homo sapiens gene names (unchecked): CD151, CD81, CD63, CD9, SAMD9L

Caption: Exosomes are derived from the endocytic pathway and are released by exocytosis. Thus, exosomes encapsulate a unique, cell-specific ‘signature’ of the cellular environment. In cancer, exosomes facilitate the development of a metastatic niche by compromising the cellular matrix of the target tissue and making it more susceptible to invasion by tumour cells.
Paper: Tumour-derived exosomes as a signature of pancreatic cancer - liquid biopsies as indicators of tumour progression. Zarin Nuzhat, et al. Oncotarget. 2017 Mar 7;8(10):17279-17291. PMC5370040, F1
Pathway figure: Tumour-derived exosomes as a signature of pancreatic cancer - liquid biopsies as indicators of tumour progression
